L-fucose kinase (FUK, UniProt Q8N0W3)

Organism: Homo sapiens
EC: 2.7.1.52

Function:
Takes part in the salvage pathway for reutilization of fucose from the degradation of oligosaccharides.

Reactions catalysed:
L-Fucose + Adenosine triphosphate => Fucose 1-phosphate + Adenosine diphosphate